Phenolic lipid synthesis in A
Direct transfer of starter substrates from type I fatty acid synthase to type III polyketide synthases in phenolic lipid synthesis. Akimasa Miyanaga, et al. Proc Natl Acad Sci U S A. 2008 Jan 22;105(3):871-876. PMC2242712, F1

Phenolic lipid synthesis in A. vinelandii. (A) Structures of alkylresorcinols and alkylpyrones that accumulate in cysts. (B) Organization of the ars operon. (C) A proposed pathway for the biosynthesis of alkylresorcinols and alkylpyrones by the Ars proteins.

Automatic matches of the figure's words to Homo sapiens gene names (unchecked): AR, ARSB, ARSD, ARSA, C2
